Equation: oxaloacetate + acetyl-CoA + ADP + phosphate = citrate + ATP + CoA
Left side:
- oxaloacetate [oxaloacetate(2−)]: CHEBI:16452; formula C4H2O5, charge -2; SMILES O=C([O-])CC(=O)C(=O)[O-]
- acetyl-CoA [acetyl-CoA(4−)]: CHEBI:57288; formula C23H34N7O17P3S, charge -4; SMILES CC(=O)SCCNC(=O)CCNC(=O)[C@H](O)C(C)(C)COP(=O)([O-])OP(=O)([O-])OC[C@H]1O[C@@H](n2cnc3c(N)ncnc32)[C@H](O)[C@@H]1OP(=O)([O-])[O-]
- ADP [ADP(3−)]: CHEBI:456216; formula C10H12N5O10P2, charge -3; SMILES Nc1ncnc2c1ncn2[C@@H]1O[C@H](COP(=O)([O-])OP(=O)([O-])[O-])[C@@H](O)[C@H]1O
- phosphate [hydrogenphosphate]: CHEBI:43474; formula HO4P, charge -2; SMILES O=P([O-])([O-])O
Right side:
- citrate [citrate(3−)]: CHEBI:16947; formula C6H5O7, charge -3; SMILES O=C([O-])CC(O)(CC(=O)[O-])C(=O)[O-]
- ATP [ATP(4−)]: CHEBI:30616; formula C10H12N5O13P3, charge -4; SMILES Nc1ncnc2c1ncn2[C@@H]1O[C@H](COP(=O)([O-])OP(=O)([O-])OP(=O)([O-])[O-])[C@@H](O)[C@H]1O
- CoA [coenzyme A(4−)]: CHEBI:57287; formula C21H32N7O16P3S, charge -4; SMILES CC(C)(COP(=O)([O-])OP(=O)([O-])OC[C@H]1O[C@@H](n2cnc3c(N)ncnc32)[C@H](O)[C@@H]1OP(=O)([O-])[O-])[C@@H](O)C(=O)NCCC(=O)NCCS
Reaction SMILES (left to right): O=C([O-])CC(=O)C(=O)[O-].CC(=O)SCCNC(=O)CCNC(=O)[C@H](O)C(C)(C)COP(=O)([O-])OP(=O)([O-])OC[C@H]1O[C@@H](N2C=NC3=C2N=CN=C3N)[C@H](O)[C@@H]1OP(=O)([O-])[O-].NC1=NC=NC2=C1N=CN2[C@@H]1O[C@H](COP(=O)([O-])OP(=O)([O-])[O-])[C@@H](O)[C@H]1O.O=P([O-])([O-])O>>O=C([O-])CC(O)(CC(=O)[O-])C(=O)[O-].NC1=NC=NC2=C1N=CN2[C@@H]1O[C@H](COP(=O)([O-])OP(=O)([O-])OP(=O)([O-])[O-])[C@@H](O)[C@H]1O.CC(C)(COP(=O)([O-])OP(=O)([O-])OC[C@H]1O[C@@H](N2C=NC3=C2N=CN=C3N)[C@H](O)[C@@H]1OP(=O)([O-])[O-])[C@@H](O)C(=O)NCCC(=O)NCCS
Status: approved, chemically balanced.

Enzymes curated in Swiss-Prot (20 proteins, 12 organisms):
- Arabidopsis thaliana (Mouse-ear cress): ACLA-2 (O22718); ACLA-3 (O80526); ACLB-1 (Q9C522); ACLB-2 (Q9FGX1; experimental; PMID:12376641); ACLA-1 (Q9SGY2)
- Homo sapiens (Human): ACLY (P53396; physiological direction right-to-left; experimental; PMID:10653665, PMID:1371749, PMID:19286649, PMID:23932781, PMID:9116495)
- Mus musculus (Mouse): Acly (Q91V92; physiological direction right-to-left; experimental; PMID:25450640)
- Rattus norvegicus (Rat): Acly (P16638; physiological direction right-to-left; experimental; PMID:9116495)
- Bos taurus (Bovine): ACLY (Q32PF2; physiological direction right-to-left; by similarity)
- Caenorhabditis elegans: acly-1 (P53585; by similarity)
- Dictyostelium discoideum (Social amoeba): acly (Q54YA0)
- Neurospora crassa (strain ATCC 24698 / 74-OR23-1A / CBS 708.71 / DSM 1257 / FGSC 987): B14D6.310 (Q8X097)
- Oryza sativa subsp. japonica (Rice): ACLA-3 (Q2QNG7); ACLA-2 (Q2QZ86); ACLA-1 (Q53JY8); ACLB-1 (Q93VT8)
- Ovis aries (Sheep): ACLY (Q2TCH3; physiological direction right-to-left; by similarity)
- Schizosaccharomyces pombe (strain 972 / ATCC 24843) (Fission yeast): SPAC22A12.16 (O13907); SPBC1703.07 (Q9P7W3)
- Sordaria macrospora (strain ATCC MYA-333 / DSM 997 / K(L3346) / K-hell): ACL1 (O93988)

Literature: PMID:25450640, PMID:27892461, PMID:23932781, PMID:19286649

Enzyme classification: EC 2.3.3.8, ATP citrate synthase
Gene Ontology function: GO:0003878 ATP citrate synthase activity
Cross-references: MetaCyc ATP-CITRATE-PRO-S--LYASE-RXN; Reactome R-HSA-75848.7; KEGG R00352
Rhea entry RHEA:21160.
